4-hydroxyphenylacetate degradation (BRENDA pathway; reactions matched in BKMS-react)

1. 5-carboxymethyl-2-hydroxymuconate semialdehyde + H2O + NAD+ = 5-carboxymethyl-2-hydroxymuconate + NADH + H+
   enzyme: 5-carboxymethyl-2-hydroxymuconic-semialdehyde dehydrogenase (EC 1.2.1.60); no enzyme assigned; 2-hydroxy-4-carboxymuconate semialdehyde hemiacetal dehydrogenase (EC 1.1.1.312)
   note: natural substrates
   ids: KEGG R04418; MetaCyc CHMS-DEHYDROGENASE-RXN; SABIO-RK 4105; BRENDA BR29416
2. 4-hydroxyphenylacetate + FADH2 + O2 = 3,4-dihydroxyphenylacetate + FAD + H2O
   enzyme: 4-hydroxyphenylacetate 3-monooxygenase (EC 1.14.14.9) [Bacillus subtilis subsp. subtilis str. 168 yoaI]
   note: natural substrates
   ids: MetaCyc RXN-8505; BRENDA BR40424
3. 4-hydroxyphenylacetate + NADH + O2 = 3,4-dihydroxyphenylacetate + NAD+ + H2O
   enzyme: 4-chlorophenylacetate 3,4-dioxygenase (EC 1.14.12.9); 4-hydroxyphenylacetate 3-monooxygenase (EC 1.14.14.9) [Bacillus subtilis subsp. subtilis str. 168 yoaI]
   note: natural substrates
   ids: KEGG R02698; BRENDA BS288372
4. (4-hydroxyphenyl)acetate + H+ = 4-methylphenol + CO2
   enzyme: phenylacetate decarboxylase (EC 4.1.1.119); 4-hydroxyphenylacetate decarboxylase (EC 4.1.1.83)
   note: natural substrates
   ids: KEGG R07312; MetaCyc 4.1.1.83-RXN; SABIO-RK 8613; BRENDA BR48715
5. 4-hydroxy-2-oxoheptanedioate = pyruvate + succinate semialdehyde
   enzyme: 2-dehydro-3-deoxyglucarate aldolase (EC 4.1.2.20) [Escherichia coli K-12 garL]; 4-hydroxy-2-oxoheptanedioate aldolase (EC 4.1.2.52); 4-hydroxy-2-oxovalerate aldolase (EC 4.1.3.39) [Escherichia coli K-12 mhpE]; no enzyme assigned
   note: natural substrates
   ids: KEGG R01645; MetaCyc 4-HYDROXY-2-KETOPIMELATE-LYSIS-RXN; SABIO-RK 1783; BRENDA BR50711
6. 5-carboxy-2-oxohept-3-enedioate + H+ = 2-hydroxyhepta-2,4-dienedioate + CO2
   enzyme: 5-oxopent-3-ene-1,2,5-tricarboxylate decarboxylase (EC 4.1.1.68)
   note: natural substrates
   ids: KEGG R04380; BRENDA BS422664
7. 5-carboxymethyl-2-hydroxymuconate = (3E,5R)-5-carboxy-2-oxohept-3-enedioate
   enzyme: 5-carboxymethyl-2-hydroxymuconate DELTA-isomerase (EC 5.3.3.10)
   note: natural substrates
   ids: KEGG R04379; MetaCyc 5.3.3.10-RXN; BRENDA BR244,BS1083
8. 3,4-dihydroxyphenylacetate + O2 = 2-hydroxy-5-carboxymethylmuconate semialdehyde
   enzyme: 3,4-dihydroxyphenylacetate 2,3-dioxygenase (EC 1.13.11.15)
   note: natural substrates
   ids: KEGG R03303; MetaCyc 1.13.11.15-RXN; SABIO-RK 3120; BRENDA BR40487
Gene names in square brackets are Swiss-Prot proteins with that EC number.